Drug group: Rasagiline
KEGG drug group DG00865

[Class]
  Neuropsychiatric agent
  DG01568  MAO inhibitor
  DG01512  Monoamine oxidase B inhibitor
  DG01967  Antiparkinson agent
  Metabolizing enzyme substrate
  DG01892  CYP1A2 substrate

[Members]
  D08469  Rasagiline (USAN/INN)
  D02562  Rasagiline mesylate (USAN); Rasagiline mesilate (JAN)  <JP/US>
  D10829  Rasagiline tartrate

[Comment]
  ATC code: N04BD02
